Regulon: PhnF regulon
Species: Brucella melitensis 16M
Database: RegPrecise 3
Biological process: Phosphonate utilization
Regulator family: GntR/Others
Regulator locus tag: BMEI0881
Regulog: PhnF - Rhizobiales
Regulator type: Transcription factor
Regulation mode: repressor
Size: 2 genes in 2 operons
Method: comparative genomics reconstruction; positions are relative to the first gene's start codon

Regulated operons:
Operon phnF
  Site: TTGTCTATTTATATAGATAA at -70 (score 6.6)
  phnF (BMEI0881): Transcriptional regulator for phosphonate utilization, GntR family
Operon phnN
  Site: TTATCTATATAAATAGACAA at -136 (score 6.1)
  phnN (BMEI0882): Ribose 1,5-bisphosphokinase activity (phosphoribosyl diphosphate forming)
